Type: protein family
Organism: Homo sapiens

Curated causal relations that act on it:
- 3,3',5'-triiodothyronine (small molecule) up-regulates the activity of [this protein family] by binding.
  Evidence (PMID 29407449; Homo sapiens): T3 binds its receptor (TR) in the nucleus. TRs are ligand-dependent transcription factors belonging to the type II group of NHRs. TRs are encoded by two genes, Thra and Thrb.
- RARA (Retinoic acid receptor alpha) up-regulates the activity of [this protein family] by binding.
  Evidence (PMID 15650024; Homo sapiens; inferred from family member): We report that the retinoic acid receptors (rars), a distinct class of nuclear receptors, are also efficient heterodimer partners for trs.
- RARA (Retinoic acid receptor alpha) up-regulates [this protein family] by binding.
  Evidence (PMID 15650024; Homo sapiens; inferred from family member): We report that the retinoic acid receptors (rars), a distinct class of nuclear receptors, are also efficient heterodimer partners for trs.
- RARB (Retinoic acid receptor beta) up-regulates [this protein family] by binding.
  Evidence (PMID 15650024; Homo sapiens; inferred from family member): We report that the retinoic acid receptors (rars), a distinct class of nuclear receptors, are also efficient heterodimer partners for trs
- RARB (Retinoic acid receptor beta) up-regulates the activity of [this protein family] by binding.
  Evidence (PMID 15650024; Homo sapiens; inferred from family member): We report that the retinoic acid receptors (rars), a distinct class of nuclear receptors, are also efficient heterodimer partners for trs
- RARG (Retinoic acid receptor gamma) up-regulates [this protein family] by binding.
  Evidence (PMID 15650024; Homo sapiens; inferred from family member): We report that the retinoic acid receptors (rars), a distinct class of nuclear receptors, are also efficient heterodimer partners for trs
- RARG (Retinoic acid receptor gamma) up-regulates the activity of [this protein family] by binding.
  Evidence (PMID 15650024; Homo sapiens; inferred from family member): We report that the retinoic acid receptors (rars), a distinct class of nuclear receptors, are also efficient heterodimer partners for trs
- RXRA (Retinoic acid receptor RXR-alpha) up-regulates [this protein family] by binding.
  Evidence (PMID 10976919; Homo sapiens; inferred from 70% of family members): Like many receptors belonging to the superfamily of steroid/thyroid nuclear receptors, thyroid hormone receptors (trs) bind to specific th-dna responsive elements (tre) upstream of target gene in heterodimeric complex with the 9-cis retinoid acid receptor (rxr).
- RXRA (Retinoic acid receptor RXR-alpha) up-regulates the activity of [this protein family] by binding.
  Evidence (PMID 10976919; Homo sapiens; inferred from family member): Like many receptors belonging to the superfamily of steroid/thyroid nuclear receptors, thyroid hormone receptors (trs) bind to specific th-dna responsive elements (tre) upstream of target gene in heterodimeric complex with the 9-cis retinoid acid receptor (rxr).
- RXRB (Retinoic acid receptor RXR-beta) up-regulates the activity of [this protein family] by binding.
  Evidence (PMID 10976919; Homo sapiens; inferred from family member): Like many receptors belonging to the superfamily of steroid/thyroid nuclear receptors, thyroid hormone receptors (trs) bind to specific th-dna responsive elements (tre) upstream of target gene in heterodimeric complex with the 9-cis retinoid acid receptor (rxr
- RXRB (Retinoic acid receptor RXR-beta) up-regulates [this protein family] by binding.
  Evidence (PMID 10976919; Homo sapiens; inferred from family member): Like many receptors belonging to the superfamily of steroid/thyroid nuclear receptors, thyroid hormone receptors (trs) bind to specific th-dna responsive elements (tre) upstream of target gene in heterodimeric complex with the 9-cis retinoid acid receptor (rxr
- TRIP11 (Thyroid receptor-interacting protein 11) up-regulates [this protein family] by binding.
  Evidence (PMID 9256431; Homo sapiens; inferred from 70% of family members): Trip230 binds to rb independently of thyroid hormone while it forms a complex with tr in a thyroid hormone-dependent manner. Ectopic expression of the protein trip230 in cells, but not a mutant form that does not bind to tr, enhances specifically tr-dependent transcriptional activity.
- TRIP11 (Thyroid receptor-interacting protein 11) up-regulates the activity of [this protein family] by binding.
  Evidence (PMID 9256431; Homo sapiens; inferred from family member): Trip230 binds to rb independently of thyroid hormone while it forms a complex with tr in a thyroid hormone-dependent manner. Ectopic expression of the protein trip230 in cells, but not a mutant form that does not bind to tr, enhances specifically tr-dependent transcriptional activity.
- D-thyroxine (small molecule) up-regulates the activity of [this protein family] by chemical activation.
  Evidence (PMID 6777394; Homo sapiens, thyroid epithelial cell; inferred from family member): The high levels of circulating D-T4 and presumably of circulating D-T3 originating from the peripheral conversion of D-T4 achieved after the chronic administration of D-T4 (Choloxin) may be responsible for a high degree of saturation of the human pituitary nuclear T3 receptors, thus resulting in the suppression of the TRH-induced TSH response.
- L-thyroxine (small molecule) up-regulates the activity of [this protein family] by chemical activation.
  Evidence (PMID 2158622; Rattus norvegicus, liver; inferred from family member): We determined the affinity for T3 and analog binding characteristics of the translational products of c-erbA a- and /3-probes together with hepatic nuclear extracts.
- ASXL3 (Putative Polycomb group protein ASXL3) down-regulates the activity of [this protein family] by binding.
  Evidence (PMID 25450400; Homo sapiens, HEP-3B cell; inferred from family member): We determined that ASXL3 depletion augments the ligand-induced transcriptional activities of LXRα and TRβ, which were repressed by ASXL3 overexpression. The ligand-dependent interactions of ASXL3 with LXRα and TRβ were demonstrated by the GST pull-down and immunoprecipitation analyses. We confirmed that ASXL3 suppresses the expression of LXRα target genes through its recruitment to the LXR-response elements.
- MAPK1 (Mitogen-activated protein kinase 1) down-regulates the activity of [this protein family] by phosphorylation.
  Evidence (PMID 12809513; Homo sapiens; inferred from family member): We concluded that serine 142 of the tr dbd is the likely site of phosphorylation by t(4)-activated mapk and that the docking site on tr for activated mapk includes residues 128-133 (kgffrr), a basic amino acid-enriched motif novel for mapk substrates. Tr mutations in the proposed mapk docking domain and at residue 142 modulated t(4)-conditioned shedding of co-repressor and recruitment of co-activator proteins by the receptor, and they altered transcriptional activity of tr in a thyroid hormone response element-luciferase reporter assay.
- MAPK3 (Mitogen-activated protein kinase 3) down-regulates the activity of [this protein family] by phosphorylation.
  Evidence (PMID 12809513; Homo sapiens; inferred from family member): We concluded that serine 142 of the tr dbd is the likely site of phosphorylation by t(4)-activated mapk and that the docking site on tr for activated mapk includes residues 128-133 (kgffrr), a basic amino acid-enriched motif novel for mapk substrates. Tr mutations in the proposed mapk docking domain and at residue 142 modulated t(4)-conditioned shedding of co-repressor and recruitment of co-activator proteins by the receptor, and they altered transcriptional activity of tr in a thyroid hormone response element-luciferase reporter assay.
- NR0B2 (Nuclear receptor subfamily 0 group B member 2) represses the expression of [this protein family] by transcriptional regulation (indirect).
  Evidence (PMID 11368516; Homo sapiens; inferred from family member): Shp (short heterodimer partner) is an orphan nuclear receptor lacking a dna binding domain that interacts with nuclear receptors (nr) including thyroid receptor (tr), retinoic acid receptors (rar and rxr), and estrogen receptors alpha and beta (eralpha and erbeta). Shp acts as a negative regulator of these receptors by inhibiting dna binding and transcriptional activation.

Regulated entity: THR
Identifier: SIGNOR-PF84
Members: THRA, THRB